Regulon: Zur regulon
Species: Bacillus halodurans C-125
Database: RegPrecise 3
Biological process: Zinc homeostasis
Effector: Zinc ion, (Zn2+)
Regulator family: FUR
Regulator locus tag: BH1396
Regulog: Zur - Bacillales
Regulator type: Transcription factor
Regulation mode: repressor
Size: 9 genes in 4 operons
Method: comparative genomics reconstruction; positions are relative to the first gene's start codon

Regulated operons:
Operon znuC-znuB-zur
  Site: TAAATCGGAATGATTCTTAATAT at -72 (score 5)
  znuC (BH1394): Zinc ABC transporter, ATP-binding protein ZnuC
  znuB (BH1395): Zinc ABC transporter, inner membrane permease protein ZnuB
  zur (BH1396): Zinc homeostasis transcriptional regulator Zur, Fur family
Operon yciC
  Sites: CAAAGCGTAATTATTACGATTTA at -195 (score 6.7); CAAATCGTAATGATAACTTTTAT at -54 (score 5.5)
  yciC (BH1790): Putative metal chaperone, involved in Zn homeostasis, GTPase of COG0523 family
Operon BH0366-BH0367-BH0368-sufE2
  Site: TAAATAGGAATTATTACGATTTA at -40 (score 6.6)
  BH0366: Putative metal chaperone, involved in Zn homeostasis, GTPase of COG0523 family
  BH0367: NADH-ubiquinone oxidoreductase 51 kDa subunit
  BH0368: Deoxycytidine triphosphate deaminase (EC 3.5.4.13)
  sufE2 (BH0369): Putative iron-sulfur cluster assembly scaffold protein for SUF system, SufE2
Operon folE2
  Site: TAAATCGTAATTATTCTTATTTA at -41 (score 6.2)
  folE2 (BH0998): GTP cyclohydrolase I (EC 3.5.4.16) type 2
